Compound: 4-Methylaminorex
KEGG compound C22731
Also called: 2-Amino-4-methyl-5-phenyl-2-oxazoline; 4,5-Dihydro-4-methyl-5-phenyl-2-oxazolamine

Properties
Formula: C10H12N2O
Exact mass: 176.0950
Mol weight: 176.21

Classification
Narcotics and psychotropics in Japan [br08308.html] > Narcotics by Cabinet Order Article 1 (163 substances)

Cross-references
CAS: 3568-94-3
PubChem: 497620086
